EC 1.17.2.1: nicotinate dehydrogenase (cytochrome) (BRENDA)
Reaction: nicotinate + a ferricytochrome + H2O = 6-Hydroxynicotinate + a ferrocytochrome + 2 H+
Class: Oxidoreductases > Acting on CH or CH2 groups > With a cytochrome as acceptor
Synonyms: ndhSL, NicA, NicB
MetaCyc pathways: nicotinate degradation I

Yang, Y.; Yuan, S.; Chen, T.; Ma, P.; Shang, G.; Dai, Y. Cloning, heterologous expression, and functional characterization of the nicotinate dehydrogenase gene from Pseudomonas putida KT2440 (2009), Biodegradation, 20, 541-549.
Organisms: Pseudomonas putida, Pseudomonas putida KT 2240
Protein: nicB (Q88FX8), nicA (Q88FX9) (nicB (Q88FX8): subunit ndhL; KT2440; nicA (Q88FX9): subunit ndhS; KT2440) [Pseudomonas putida, Pseudomonas putida KT 2240]
Substrates and products: nicotinic acid + 5-methylphenazinium methyl sulfate + H2O -> 6-hydroxynicotinate + ? [Pseudomonas putida, Pseudomonas putida KT 2240]
Cofactors: 2Fe-2S-center [Pseudomonas putida]; cytochrome c [Pseudomonas putida]
Metals and ions: Molybdenum (subunit NdhL contains a molybdenum cofactor) [Pseudomonas putida]
Subunits: x * 127874, subunit NdhSL, calculated. x * 130000, product of gene cluster ndhSL, SDS-PAGE [Pseudomonas putida]; x * 16685, subunit NdhS, calculated. x * 130000, product of gene cluster ndhSL, SDS-PAGE [Pseudomonas putida]; subunit NdhL contains a molybdenum cofactor and cytochrome c [Pseudomonas putida]; subunit NdhS contains a 2Fe-2S iron-sulfur domain [Pseudomonas putida]
Molecular weight: 16685 Da (x * 16685, subunit NdhS, calculated. x * 130000, product of gene cluster ndhSL, SDS-PAGE) [Pseudomonas putida]; 127874 Da (x * 127874, subunit NdhSL, calculated. x * 130000, product of gene cluster ndhSL, SDS-PAGE) [Pseudomonas putida]; 130000 Da (x * 127874, subunit NdhSL, calculated. x * 130000, product of gene cluster ndhSL, SDS-PAGE) [Pseudomonas putida]; 130000 Da (x * 16685, subunit NdhS, calculated. x * 130000, product of gene cluster ndhSL, SDS-PAGE) [Pseudomonas putida]
Cloning: expression of gene cluster ndhSL in Pseudomonas entomophila [Pseudomonas putida]
Names used: ndhSL [Pseudomonas putida]

Jimenez, J.; Canales, A.; Jimenez-Barbero, J.; Ginalski, K.; Rychlewski, L.; Garcia, J.; Diaz, E. Deciphering the genetic determinants for aerobic nicotinic acid degradation: The nic cluster from Pseudomonas putida KT2440 (2008), Proc. Natl. Acad. Sci. USA, 105, 11329-11334.
Organisms: Pseudomonas putida, Pseudomonas putida KT 2240
Protein: KT2440 [Pseudomonas putida, Pseudomonas putida KT 2240]
Substrates and products: 3-cyanopyridine + 5-methylphenazinium methyl sulfate + H2O -> ? (4% of the activity with nicotinate) [Pseudomonas putida]; nicotinic acid + 5-methylphenazinium methyl sulfate + H2O -> 6-hydroxynicotinic acid + ? [Pseudomonas putida]; nipecotic acid + 5-methylphenazinium methyl sulfate + H2O -> ? (8% of the activity with nicotinate) [Pseudomonas putida]; picolinic acid + 5-methylphenazinium methyl sulfate + H2O -> ? (7% of the activity with nicotinate) [Pseudomonas putida]; pyrazine-2-carboxylic acid + 5-methylphenazinium methyl sulfate + H2O -> ? (8% of the activity with nicotinate) [Pseudomonas putida]; pyridine-3-carboxyaldehyde + 5-methylphenazinium methyl sulfate + H2O -> ? (5% of the activity with nicotinate) [Pseudomonas putida]; pyridine-3-sulfonic acid + 5-methylphenazinium methyl sulfate + H2O -> ? (4% of the activity with nicotinate) [Pseudomonas putida]
Cofactors: 2Fe-2S-center [Pseudomonas putida]; cytochrome c [Pseudomonas putida]; molybdopterin cytosine dinucleotide [Pseudomonas putida]
Subunits: x * 23800, small subunit NicA, + x * 12800, large subunit NicB [Pseudomonas putida]; small subunit NicA harbors the 41-C-X4-C-G-X-C-Xn-C-59 and 100-C-G-X-C-X31-C-X-C-137 conserved motifs likely involved in binding of the two [2Fe-2S] clusters [Pseudomonas putida]; the N-terminal region of large subunit NicB contains the active site and the molybdopterin cytosine dinucleotide binding sites in an arrangement MPT2-MPT1-MPT3. The C-terminal region of NicB, residues750-1187, contains three conserved cytochrome c hemebinding motifs 817-CAVCH-823, 963-CTACH-969, and 1087-CLGCH-1093 [Pseudomonas putida]
Molecular weight: 12800 Da (x * 23800, small subunit NicA, + x * 12800, large subunit NicB) [Pseudomonas putida]; 23800 Da (x * 23800, small subunit NicA, + x * 12800, large subunit NicB) [Pseudomonas putida]
pH optimum: 7.5 [Pseudomonas putida]
Temperature optimum: 30 °C [Pseudomonas putida]
Names used: NicA [Pseudomonas putida]; NicB [Pseudomonas putida]